# The Splicing factor, Arginine/Serine-rich 19 (SCAF1) Family (TC 8.A.224)

Transporter Classification Database family. Class 8: Accessory Factors Involved in Transport; subclass 8.A: Auxiliary transport proteins.

The Splicing factor, Arginine/Serine-rich 19 (SCAF1) Family The enzymes of the mitochondrial electron transport chain associate into supercomplexes. Supercomplexes CIII2CIV1-2, CICIII2 and CICIII2CIV (respirasome) exist in mammals, but in contrast to CICIII2 and the respirasome, CIII2CIV requires a specific assembly factor (SCAF1) to be formed. Dr. Irene Vercellino solved the structures of mammalian (mouse and ovine) CIII2CIV and its assembly intermediates in different conformations (Vercellino and Sazanov 2021). These allowed description of the assembly of CIII2CIV from the CIII2 precursor to the final CIII2CIV conformation, driven by the insertion of the N terminus of SCAF1 deep into CIII2, while its C terminus is integrated into CIV. The structures confirmed that SCAF1 is exclusively required for the assembly of CIII2CIV and has no role in the assembly of the respirasome. Further, CIII2 is asymmetric due to the presence of only one copy of subunit 9, which straddles both monomers and prevents the attachment of a second copy of SCAF1 to CIII2, explaining the presence of one copy of CIV in CIII2CIV in mammals. Biochemical analyses showed that CIII2 and CIV gain catalytic advantage when assembled into the supercomplex, suggesting a role for CIII2CIV in fine tuning the efficiency of electron transfer in the electron transport chain (Vercellino and Sazanov 2021).